Pathway: pyridoxine 5'-phosphate biosynthesis
Organism: Porphyromonas gingivalis (strain ATCC 33277 / DSM 20709 / CIP 103683 / JCM 12257 / NCTC 11834 / 2561)

Class: Cofactor biosynthesis

Sub-pathway: pyridoxine 5'-phosphate from D-erythrose 4-phosphate
Step 3 of 5: Phosphoserine aminotransferase, gene serC (PGN_0612), UniProt B2RID6, EC 2.6.1.52
  O-phospho-L-serine + 2-oxoglutarate = 3-phosphooxypyruvate + L-glutamate [RHEA:14329]
  4-(phosphooxy)-L-threonine + 2-oxoglutarate = (R)-3-hydroxy-2-oxo-4-phosphooxybutanoate + L-glutamate [RHEA:16573]
  Cofactors: pyridoxal 5'-phosphate
  Location: Cytoplasm
  Evidence for the pathway: by sequence model
Step 5 of 5: Pyridoxine 5'-phosphate synthase, gene pdxJ (PGN_0671), UniProt B2RIJ5, EC 2.6.99.2
  3-amino-2-oxopropyl phosphate + 1-deoxy-D-xylulose 5-phosphate = pyridoxine 5'-phosphate + phosphate + 2 H2O + H(+) [RHEA:15265]
  Location: Cytoplasm
  Function: Catalyzes the complicated ring closure reaction between the two acyclic compounds 1-deoxy-D-xylulose-5-phosphate (DXP) and 3-amino-2-oxopropyl phosphate (1-amino-acetone-3-phosphate or AAP) to form pyridoxine 5'-phosphate (PNP) and inorganic phosphate.
  Evidence for the pathway: by sequence model
